Ortholog: small nucleolar RNA SNORD100
KEGG ortholog K27121
Symbol: SNORD100

[Genes in model organisms]
  Homo sapiens (human): SNORD100
  Mus musculus (house mouse): Snord100
  Arabidopsis thaliana (thale cress): SNOR30
  Rattus norvegicus (rat): Snord100
